Transferred to 1.3.7.12
EC 1.3.1.80
Class: Oxidoreductases > Acting on the CH-CH group of donors > With NAD+ or NADP+ as acceptor

Comment
- Transferred entry: red chlorophyll catabolite reductase. Now classified as EC 1.3.7.12, red chlorophyll catabolite reductase

History
- EC 1.3.1.80 created 2007, deleted 2016
